Relations between molecules in a Homo sapiens pathway from NCI Pathway Interaction Database.
Pathway Commons derived these pairs by rule from the database's reactions. Any PMIDs belong to those reactions, and may not test the pair.

Ca ++ affects CALM1 [PMID 9852580, 15381065, 15628869]; CALM2, CALM3 [PMID 9852580]; LNPEP, SLC2A4, VAMP2 [PMID 9267469, 9819385, 10394363, 10869347, 11001060, 11102509 and 2 more]; TBC1D4.
GTP affects LNPEP, VAMP2 [PMID 9267469, 9819385, 10394363, 10869347, 11001060, 11102509 and 2 more]; SLC2A4 [PMID 9267469, 9819385, 10394363, 10869347, 11001060, 11102509 and 3 more].
glycogen affects PPP1CC, PPP1R3A.
AKT1 changes the state of GSK3B [PMID 7980435, 8524413, 8985174, 9478990, 9582355, 9712142 and 361 more].
Each of ASIP, CALM1, CALM2, CALM3, PRKCI, PRKCZ, RHOQ, STX4, STXBP4, TRIP10, YKT6 changes the state of SLC2A4 [PMID 9267469, 9819385, 10394363, 10869347, 11001060, 11102509 and 2 more].
GSK3B changes the state of GYS1 [PMID 8816781, 10364240, 14680475, 16873531, 17167773, 17478001 and 39 more].
Each of INS, INSR changes the state of PPP1CC [PMID 8392229].
Each of SFN, YWHAB, YWHAE, YWHAG, YWHAH, YWHAQ, YWHAZ changes the state of SLC2A4 [PMID 12637568, 15254270, 16213228, 16880201, 17059388].
TBC1D4 changes the state of SLC2A4 [PMID 9267469, 9819385, 10394363, 10869347, 11001060, 11102509 and 7 more].
AKT1 controls phosphorylation of GSK3B [PMID 7980435, 8524413, 8985174, 9478990, 9582355, 9712142 and 357 more]; TBC1D4 [PMID 11994271, 12637568, 15616009, 15919790, 16083285, 16880201 and 74 more].
Each of INS, INSR controls phosphorylation of PPP1R3A [PMID 8392229].
Each of SFN, TBC1D4, YWHAB, YWHAE, YWHAG, YWHAH, YWHAQ, YWHAZ controls transport of SLC2A4 [PMID 12637568, 15254270, 16213228, 16880201, 17059388].
Found in complexes with one another: CALM1, TBC1D4.
Found in complexes with one another: CALM2, TBC1D4.
Found in complexes with one another: CALM3, TBC1D4.
Found in complexes with one another: SFN, TBC1D4.
Found in complexes with one another: TBC1D4, YWHAB.
Found in complexes with one another: TBC1D4, YWHAE.
Found in complexes with one another: TBC1D4, YWHAG.
Found in complexes with one another: TBC1D4, YWHAH.
Found in complexes with one another: TBC1D4, YWHAQ.
Found in complexes with one another: TBC1D4, YWHAZ.
Found in complexes with one another: STX4, STXBP4, VAMP2, YKT6 [PMID 16920918].
Found in complexes with one another: LNPEP, SLC2A4, VAMP2.
Found in complexes with one another: INS, INSR [PMID 16307172, 17988211].
Found in complexes with one another: PPP1CC, PPP1R3A.
Found in complexes with one another: RHOQ, TRIP10.

Genes (29): AKT1, ASIP, CALM1, CALM2, CALM3, GSK3B, GYS1, INS, INSR, LNPEP, PPP1CC, PPP1R3A, PRKCI, PRKCZ, RHOQ, SFN, SLC2A4, STX4, STXBP4, TBC1D4, TRIP10, VAMP2, YKT6, YWHAB, YWHAE, YWHAG, YWHAH, YWHAQ, YWHAZ
Small molecules (3): Ca ++; GTP; glycogen

Pathway: Insulin-mediated glucose transport